pectin degradation locus of Prevotella sp. PMUR (PUL0623)
=========================================================

Experimentally studied polysaccharide utilization locus (dbCAN-PUL).
Substrate: pectin
Direction: degradation
Organism: Prevotella sp. PMUR
Genome: JABKKF010000001.1, 275500-306619
Loci: HPS56_01020-HPS56_01090
Evidence: RNA-Seq
PMID: 33113351
CAZyme families: GH3
Paper: Distinct Polysaccharide Utilization Determines Interspecies Competition between Intestinal Prevotella spp. 33113351, Cell Host Microbe. 2020 Dec 9;28(6):838-852.e6. doi: 10.1016/j.chom.2020.09.012. Epub 2020 Oct 27.

Prevotella spp. are a dominant bacterial genus within the human gut. Multiple Prevotella spp. co-exist in some individuals, particularly those consuming plant-based diets. Additionally, Prevotella spp. exhibit variability in the utilization of diverse complex carbohydrates. To investigate the relationship between Prevotella competition and diet, we isolated Prevotella species from the mouse gut, analyzed their genomes and transcriptomes in vivo, and performed competition experiments between species in mice. Diverse dominant Prevotella species compete for similar metabolic niches in vivo, which is linked to the upregulation of specific polysaccharide utilization loci (PULs). Complex plant-derived polysaccharides are required for Prevotella spp. expansion, with arabinoxylans having a prominent impact on species abundance. The most dominant Prevotella species encodes a specific tandem-repeat trsusC/D PUL that enables arabinoxylan utilization and is conserved in human Prevotella copri strains, particularly among those consuming a vegan diet. These findings suggest that efficient (arabino)xylan-utilization is a factor contributing to Prevotella dominance.

Genes in order:

HPS56_01015, 1-28 (+): hypothetical protein
HPS56_01020, 1-2025 (+): transporter, TC 1.B.14.10.1
HPS56_01025, 2022-6269 (+): cobaltochelatase subunit CobN
HPS56_01030, 6269-6955 (+): hypothetical protein
HPS56_01035, 6952-7557 (+): MotA/TolQ/ExbB proton channel family protein
HPS56_01040, 7554-7892 (+): DUF2149 domain-containing protein
HPS56_01045, 8038-10605 (-): CAZyme, GH3
HPS56_01050, 11046-13397 (+): hypothetical protein
HPS56_01055, 13417-16692 (+): transporter, TC 1.B.14.6.1
HPS56_01060, 16709-18274 (+): transporter, TC 8.A.46.1.4
HPS56_01065, 18287-20050 (+): DUF5108 domain-containing protein
HPS56_01070, 20066-21880 (+): hypothetical protein
HPS56_01075, 21901-25020 (+): SusC/RagA family TonB-linked outer membrane protein
HPS56_01080, 25029-26933 (+): hypothetical protein
HPS56_01085, 27040-29307 (+): DUF4957 domain-containing protein